glucoevatromonoside (cpd45664) in ModelSEED biochemistry

formula C35H54O12, charge 0, mass 666.804; SMILES C[C@H]1O[C@@H](O[C@H]2CC[C@@]3(C)[C@H](CC[C@@H]4[C@@H]3CC[C@]3(C)[C@@H](C5=CC(=O)OC5)CC[C@]43O)C2)C[C@H](O)[C@@H]1O[C@@H]1O[C@H](CO)[C@@H](O)[C@H](O)[C@H]1O; InChIKey BKLVUVLBSZAKIF-DQEYRRRMSA-N

MetaCyc CPD-22618

Formed in:
- UDP-glucose + evatromonoside <=> UDP + H+ + glucoevatromonoside (rxn59730)
Consumed in:
- H2O + glucoevatromonoside => D-Glucose + evatromonoside (rxn57508)